CARD9 (Homo sapiens): relations recorded in PhosphoSitePlus

CARD9 has its phosphorylation controlled by CSNK2A1 [PMID 17936701]; PRKCD [PMID 16862125, 19359218, 19864672, 20538615, 22265677].